Regulon: CueR regulon
Species: Pseudomonas stutzeri A1501
Database: RegPrecise 3
Biological process: Copper resistance
Effector: Copper ion, (Cu+)
Regulator family: MerR
Regulator locus tag: PST_3614
Regulog: CueR - Pseudomonadaceae
Regulator type: Transcription factor
Regulation mode: activator (repressor)
Size: 7 genes in 4 operons
Method: comparative genomics reconstruction; positions are relative to the first gene's start codon

Regulated operons:
- copZ. Site: ACCTTGCCAGGGTGGCAAGCT at -58 (score 5.3). Genes: copZ (PST_3612): Copper chaperone.
- copA-cueR. Site: ACCTTGCCATAGGGTTAAGGT at -58 (score 5.6). Genes: copA (PST_3613): Copper-translocating P-type ATPase (EC 3.6.3.4); cueR (PST_3614): Copper-responsive transcriptional regulator, MerR family.
- copZ2-copG. Site: ACCTTGCCGCTCTGGCAAGGT at -65 (score 5.5). Genes: copZ2 (PST_3386): Copper chaperone; copG (PST_3385): Predicted metal-binding protein.
- copZ2-copG. Site: ACCTTGCCATGGCGTCAAGGT at -67 (score 5.5). Genes: copZ2 (PST_2713): Copper chaperone; copG (PST_2714): Predicted metal-binding protein.
